Pathway figure: B2-Agonist signaling pathways
Paper: Biochemical Basis of Asthma Therapy. Peter J. Barnes. J Biol Chem. 2011 Sep 23;286(38):32899-32905. PMC3190895, F1
Possible Homo sapiens genes, matched automatically to the figure's text: AIMP2

Caption: β2-Agonist signaling pathways. In the classical pathway, β2-agonists bind to β2AR, which are coupled via a stimulatory G-protein (Gs) to adenylyl cyclase (AC), resulting in formation of cAMP. cAMP activates PKA, which phosphorylates myosin light chain kinase (MLCK) in airway smooth muscle cells, resulting in relaxation. Increased cAMP may also activate EPAC to mediate effects such as inhibition of cell proliferation. β2AR are also coupled via Gs to a large conductance calcium-activated potassium channels (BK), leading to decreased intercellular Ca2+ and inhibition of myosin light chain kinase activation. Alternative signaling by β2AR may activate βγ-subunits of Gα and Gq and via Gαq, resulting in activation of PLC. β2AR also interact with β-arrestin-2, which interacts with p38 MAPK and PI3K. These alternative signaling pathways may increase the expression of inflammatory proteins and therefore may have a deleterious effect in asthma.
